Reaction: 1-Phosphatidyl-1D-myo-inositol 4,5-bisphosphate(20:5(5Z,8Z,11Z,14Z,17Z)/18:2(9Z,12Z)) + ADP = 1-Phosphatidyl-1D-myo-inositol 4-phosphate(20:5(5Z,8Z,11Z,14Z,17Z)/18:2(9Z,12Z)) + ATP
Not balanced or not checked.
Compounds:
- 1-Phosphatidyl-1D-myo-inositol 4,5-bisphosphate(20:5(5Z,8Z,11Z,14Z,17Z)/18:2(9Z,12Z)) (MNXM1093661; biggM:pail45p205n3182n6)
- ADP (MNXM40333; chebi:456216), C10H12N5O10P2, charge -3, SMILES NC1=NC=NC2=C1N=CN2[C@@H]1O[C@H](COP(=O)([O-])OP(=O)([O-])[O-])[C@@H](O)[C@H]1O
- 1-Phosphatidyl-1D-myo-inositol 4-phosphate(20:5(5Z,8Z,11Z,14Z,17Z)/18:2(9Z,12Z)) (MNXM1093679; biggM:pail4p205n3182n6)
- ATP (MNXM3; chebi:30616), C10H12N5O13P3, charge -4, SMILES NC1=NC=NC2=C1N=CN2[C@@H]1O[C@H](COP(=O)([O-])OP(=O)([O-])OP(=O)([O-])[O-])[C@@H](O)[C@H]1O

The same reaction in each source database:
- BiGG: ADP C10H12N5O10P2 + H+ + 1-Phosphatidyl-1D-myo-inositol 4,5-bisphosphate(20:5(5Z,8Z,11Z,14Z,17Z)/18:2(9Z,12Z)) = ATP C10H12N5O13P3 + 1-Phosphatidyl-1D-myo-inositol 4-phosphate(20:5(5Z,8Z,11Z,14Z,17Z)/18:2(9Z,12Z))

Names: Phosphatidylinositol-4-phosphate 5-kinase (20:5(5Z,8Z,11Z,14Z,17Z)/18:2(9Z,12Z))

Source identifiers: BiGG PI4P5K_EPA_LNA_c
MetaNetX MNXR160728
